A biosynthetic gene cluster
Organism: Claviceps fusiformis (NCBI taxon 40602)
Biosynthetic class: terpene
Locus: EU006773.1
Annotation: completeness unknown, quality questionable.

Genes, in cluster order
- ABV57814.1 (238 aa, - strand): hypothetical protein
- ABV57815.1 (363 aa, - strand): hypothetical protein
- ABV57816.1 (344 aa, + strand): hypothetical protein
- ABV57817.1 (221 aa, - strand): hypothetical protein
- ABV57818.1 (644 aa, - strand): hypothetical protein. predicted role: biosynthetic, additional; domains APH
- easA (ABV57819.1; 382 aa, + strand): putative oxidase. predicted role: biosynthetic, additional
- cloA (ABV57820.1; 511 aa, - strand): cytochrome P450 monooxygenase. predicted role: biosynthetic, additional; domains p450
- easC (ABV57821.1; 479 aa, - strand): putative catalase
- easD (ABV57822.1; 261 aa, - strand): oxidoreductase. predicted role: biosynthetic, additional; domain order PKS_KR
- easE (ABV57823.1; 581 aa, + strand): oxidoreductase. predicted role: biosynthetic, additional
- easF (ABV57824.1; 355 aa, + strand): ergot alkaloid biosynthetic protein B
- easG (ABV57825.1; 289 aa, - strand): ergot alkaloid biosynthetic protein A. predicted role: other
- dmaW (ABV57826.1; 455 aa, + strand): dimethylallyltryptophan synthase. predicted role: biosynthetic; domains dmat

References: PMID 17720822, doi:10.1128/aem.01040-07

This cluster makes elymoclavine, Agroclavine I (MIBiG BGC0001267).

Compounds
- elymoclavine: C16H18N2O, 254.1419 Da; class Terpenoid-alkaloid, Tryptophan-derived; SMILES CN1CC(=C[C@H]2[C@H]1CC3=CNC4=CC=CC2=C34)CO; structure evidence: Mass spectrometry [doi:10.1128/aem.01040-07]; database ids pubchem:440904
- Agroclavine I: also called agroclavine; C16H18N2, 238.1470 Da; class Terpenoid-alkaloid; SMILES CC1=C[C@@H]2[C@@H](CC3=CNC4=CC=CC2=C34)N(C1)C; structure evidence: Mass spectrometry [doi:10.1128/aem.01040-07]; database ids npatlas:NPA012491